Pathway: peptidoglycan biosynthesis
Organism: Oleidesulfovibrio alaskensis (strain ATCC BAA-1058 / DSM 17464 / G20) (Desulfovibrio alaskensis)

Class: Cell wall biogenesis

Member: D-alanine--D-alanine ligase, gene ddl (Dde_0366), UniProt Q316H9, EC 6.3.2.4
  2 D-alanine + ATP = D-alanyl-D-alanine + ADP + phosphate + H(+) [RHEA:11224]
  Cofactors: Mg(2+), Mn(2+)
  Location: Cytoplasm
  Evidence for the pathway: by sequence model
Member: Phospho-N-acetylmuramoyl-pentapeptide-transferase, gene mraY (Dde_1039), UniProt Q313Q6, EC 2.7.8.13
  UDP-N-acetyl-alpha-D-muramoyl-L-alanyl-gamma-D-glutamyl-meso-2,6-diaminopimeloyl-D-alanyl-D-alanine + di-trans,octa-cis-undecaprenyl phosphate = di-trans,octa-cis-undecaprenyl diphospho-N-acetyl-alpha-D-muramoyl-L-alanyl-D-glutamyl-meso-2,6-diaminopimeloyl-D-alanyl-D-alanine + UMP [RHEA:28386]
  Cofactors: Mg(2+)
  Location: Cell inner membrane; Multi-pass membrane protein
  Function: Catalyzes the initial step of the lipid cycle reactions in the biosynthesis of the cell wall peptidoglycan: transfers peptidoglycan precursor phospho-MurNAc-pentapeptide from UDP-MurNAc-pentapeptide onto the lipid carrier undecaprenyl phosphate, yielding undecaprenyl-pyrophosphoryl-MurNAc-pentapeptide, known as lipid I.
  Evidence for the pathway: by sequence model
Member: UDP-N-acetylglucosamine 1-carboxyvinyltransferase, gene murA (Dde_0546), UniProt Q315P9, EC 2.5.1.7
  phosphoenolpyruvate + UDP-N-acetyl-alpha-D-glucosamine = UDP-N-acetyl-3-O-(1-carboxyvinyl)-alpha-D-glucosamine + phosphate [RHEA:18681]
  Location: Cytoplasm
  Function: Cell wall formation. Adds enolpyruvyl to UDP-N-acetylglucosamine.
  Evidence for the pathway: by sequence model
Member: UDP-N-acetylenolpyruvoylglucosamine reductase, gene murB (Dde_1044), UniProt Q313Q1, EC 1.3.1.98
  UDP-N-acetyl-alpha-D-muramate + NADP(+) = UDP-N-acetyl-3-O-(1-carboxyvinyl)-alpha-D-glucosamine + NADPH + H(+) [RHEA:12248]
  Cofactors: FAD
  Location: Cytoplasm
  Evidence for the pathway: by sequence model
Member: UDP-N-acetylmuramate--L-alanine ligase, gene murC (Dde_1043), UniProt Q313Q2, EC 6.3.2.8
  UDP-N-acetyl-alpha-D-muramate + L-alanine + ATP = UDP-N-acetyl-alpha-D-muramoyl-L-alanine + ADP + phosphate + H(+) [RHEA:23372]
  Location: Cytoplasm
  Evidence for the pathway: by sequence model
Member: UDP-N-acetylmuramoylalanine--D-glutamate ligase, gene murD (Dde_1040), UniProt Q313Q5, EC 6.3.2.9
  UDP-N-acetyl-alpha-D-muramoyl-L-alanine + D-glutamate + ATP = UDP-N-acetyl-alpha-D-muramoyl-L-alanyl-D-glutamate + ADP + phosphate + H(+) [RHEA:16429]
  Location: Cytoplasm
  Function: Cell wall formation. Catalyzes the addition of glutamate to the nucleotide precursor UDP-N-acetylmuramoyl-L-alanine (UMA).
  Evidence for the pathway: by sequence model
Member: UDP-N-acetylglucosamine--N-acetylmuramyl-(pentapeptide) pyrophosphoryl-undecaprenol N-acetylglucosamine transferase, gene murG (Dde_1042), UniProt Q313Q3, EC 2.4.1.227
  di-trans,octa-cis-undecaprenyl diphospho-N-acetyl-alpha-D-muramoyl-L-alanyl-D-glutamyl-meso-2,6-diaminopimeloyl-D-alanyl-D-alanine + UDP-N-acetyl-alpha-D-glucosamine = di-trans,octa-cis-undecaprenyl diphospho-[N-acetyl-alpha-D-glucosaminyl-(1->4)]-N-acetyl-alpha-D-muramoyl-L-alanyl-D-glutamyl-meso-2,6-diaminopimeloyl-D-alanyl-D-alanine + UDP + H(+) [RHEA:31227]
  Location: Cell inner membrane; Peripheral membrane protein; Cytoplasmic side
  Function: Cell wall formation. Catalyzes the transfer of a GlcNAc subunit on undecaprenyl-pyrophosphoryl-MurNAc-pentapeptide (lipid intermediate I) to form undecaprenyl-pyrophosphoryl-MurNAc-(pentapeptide)GlcNAc (lipid intermediate II).
  Evidence for the pathway: by sequence model
